Literature review on the potential clinical implications of streptococci in gastric cancer
A literature review on the potential clinical implications of streptococci in gastric cancer. Mengli Zi, et al. Front Microbiol. 2022;13:1010465. PMC9643750, F3

Possible carcinogenic mechanism of Streptococcus. The LPS (lipopolysaccharide) biosynthetic pathway and purine metabolic pathways are enriched in gastric cancer. Streptococcus abundance was positively correlated with the levels of serum amino acids (L-alanine, L-threonine, methionine, L-carnitine, guanidinoacetate), glutathione, cysteine, and methionine levels. Streptococcus was positively correlated with the number of CD3+ T cells and negatively correlated with the number of NK cells. Streptococcus is involved in the formation of NOC (nitroso compounds) in the stomach, and the formation of NOC increases the risk of gastric cancer.
